N-acetyl-D-muramate 6-phosphate phosphatase
EC 3.1.3.105
Class: Hydrolases > Acting on ester bonds > Phosphoric-monoester hydrolases
Systematic name: N-acetyl-D-muramate 6-phosphate phosphohydrolase
Also called: mupP (gene name)

Reaction
  N-acetyl-D-muramate 6-phosphate + H2O = N-acetyl-D-muramate + phosphate

Reactions in KEGG
  N-Acetylmuramic acid 6-phosphate + H2O <=> N-Acetylmuramate + Orthophosphate (R11785)

Substrates
  N-acetyl-D-muramate 6-phosphate; H2O

Products
  N-acetyl-D-muramate; phosphate

Pathways
  Amino sugar and nucleotide sugar metabolism (map00520)
  Metabolic pathways (map01100)

Comment
  The enzyme, characterized from Pseudomonas species, participates in a peptidoglycan salvage pathway.

Orthologs
  N-acetyl-D-muramate 6-phosphate phosphatase (mupP, K22292)

History
  EC 3.1.3.105 created 2017

References
  Borisova M et al. The N-Acetylmuramic Acid 6-Phosphate Phosphatase MupP Completes the Pseudomonas Peptidoglycan Recycling Pathway Leading to Intrinsic Fosfomycin Resistance. MBio 8:e00092-17 (2017) PMID:28351914
